ModelSEED model template for mycobacteria. Each reaction is followed by the functional roles that bring it into a model.

O2 + Linoleate <=> 13(S)-HPODE (rxn02590; conditional)
  requires: linoleate 13S-lipoxygenase (EC 1.13.11.12) OR arachidonate 15-lipoxygenase (EC 1.13.11.33)
Linoleate <=> (9Z,11E)-Octadecadienoic acid (rxn02591; conditional)
O2 + Linoleate <=> (9Z,12Z)-(11S)-11-Hydroperoxyoctadeca-9,12-dienoate (rxn03984; conditional)
  requires: linoleate 11-lipoxygenase (EC 1.13.11.45)
NADPH + O2 + H+ + Linoleate <=> H2O + NADP + 9(10)-EpOME (rxn04861; conditional)
  requires: unspecific monooxygenase (EC 1.14.14.1)
H2O + 9(10)-EpOME <=> 9,10-DHOA (rxn04925; conditional)
NADPH + O2 + H+ + Linoleate <=> H2O + NADP + 12(13)-EpOME (rxn04862; conditional)
  requires: unspecific monooxygenase (EC 1.14.14.1)
H2O + 12(13)-EpOME <=> 12,13-DHOA (rxn04924; conditional)
O2 + Linoleate <=> 9(S)-HPOD (rxn04863; conditional)
NAD + 13(S)-HODE <=> NADH + H+ + 13-KODE (rxn04864; gapfilling)
O2 + Linoleate <=> 8(R)-HPODE (rxn04867; conditional)
  requires: linoleate diol synthase (EC 1.13.11.44)
8(R)-HPODE <=> (7S,8S)-DiHODE (rxn04868; conditional)
  requires: linoleate diol synthase (EC 1.13.11.44)
O2 + Linoleate => (8E,10R,12Z)-10-Hydroperoxy-8,12-octadecadienoate (rxn16652; gapfilling)
NADPH + O2 + H+ + Linoleate => H2O + NADP + Vernolic acid (rxn37427; gapfilling)
8(R)-HPODE => 5S,8R-DiHODE (rxn16743; gapfilling)

These steps belong to the pathway Linoleic acid metabolism.